EC 3.5.99.7: 1-aminocyclopropane-1-carboxylate deaminase (BRENDA) (part 3 of 6)
Reaction: 1-aminocyclopropane-1-carboxylate + H2O = 2-oxobutanoate + NH3

Protein in Pseudomonas chlororaphis: studied in [Penrose 1997, Reed 1995, Finn 1996]
Substrates and products in Pseudomonas chlororaphis: 1-aminocyclopropane-1-carboxylate + H2O -> 2-oxobutanoate + NH3 [Penrose 1997, Reed 1995, Finn 1996]
Specific activity in Pseudomonas chlororaphis: 0.36 µmol/min/mg (expressed in delayed ripening tomatoes, 37°C) [Finn 1996]
Post-translational modification in Pseudomonas chlororaphis: no modification (the enzyme expressed in Escherichia coli and in delayed ripening tomatoes is not glycosylated) [Finn 1996]
Subunits in Pseudomonas chlororaphis: x * 36500, enzyme expressed in Escherichia coli, SDS-PAGE [Finn 1996]; x * 36800, calculation from amino acid composition [Finn 1996]
Molecular weight in Pseudomonas chlororaphis: 36500 Da (x * 36500, enzyme expressed in Escherichia coli, SDS-PAGE) [Finn 1996]; 36800 Da (x * 36800, calculation from amino acid composition) [Finn 1996]
Storage in Pseudomonas chlororaphis: -80°C, pH 7.5, 8 mg/ml protein, stable for at least 6 months [Finn 1996]
Cloning in Pseudomonas chlororaphis: expression in Escherichia coli and in delayed ripening tomato [Finn 1996]
Purification in Pseudomonas chlororaphis: expressed in delayed ripening tomato plants [Finn 1996]
Application in Pseudomonas chlororaphis: agriculture (development of tomato plants with delayed fruit ripening by Agrobacterium tumefaciens mediated transfer of a gene encoding 1-aminocyclopropane-1-carboxylic acid deaminase, the enzyme delays fruit ripening by decreasing ethylene synthesis) [Reed 1995, Finn 1996]

Protein in Agrobacterium tumefaciens: studied in [Hao 2010]; an avirulent strain, gene acdS [Hao 2011]
Substrates and products in Agrobacterium tumefaciens: 1-aminocyclopropane-1-carboxylate + H2O -> 2-oxobutanoate + NH3 [Hao 2010]
Function in Agrobacterium tumefaciens: physiological function (the presence of active ACC deaminase in Agrobacterium tumefaciens reduces ethylene levels produced by plant tissues during the process of infection and cocultivation, and significantly increases the transformation efficiency of three commercial Brassica napus cultivars (Westar, Hyola 401 and 4414RR). ACC deaminase has no effect on the growth of Agrobacterium tumefaciens during the cocultivation process) [Hao 2010]; malfunction (the acdS and lrpL double mutant strain Agrobacterium tumefaciens D3-1 has lost the ability to promote plant root elongation) [Hao 2011]; physiological function (ACC deaminase breaks down ACC, the direct precursor of ethylene biosynthesis in all higher plants, into ammonia and 2-oxobutyrate and, as a result, reduces stress ethylene levels in plants caused by a wide range of biotic and abiotic stresses. ACC deaminase from strain D3 can inhibit crown gall development induced by Agrobacterium tumefaciens strain C58 and can partially protect plants from this disease. Under gnotobiotic conditions, wild-type strain D3 is able to promote plant root elongation) [Hao 2011]
Variants in Agrobacterium tumefaciens: construction and complementation of acdS and lrpL mutant strains with wild-type strain D3 ACC deaminase, phenotypes, overview [Hao 2011]
pH optimum in Agrobacterium tumefaciens: 7.6 (assay at) [Hao 2011]
Temperature optimum in Agrobacterium tumefaciens: 28 °C (assay at) [Hao 2011]
Cloning in Agrobacterium tumefaciens: ACC-deaminase encoding gene acdS, and a regulator gene lrp, i.e. acdR [Hao 2011]
Names used in Agrobacterium tumefaciens: 1-aminocyclopropane-1-carboxylic acid deaminase [Hao 2010, Hao 2011]; ACC deaminase [Hao 2010, Hao 2011]

Protein in Pseudomonas putida UW4: studied in [Hontzeas 2004, Cheng 2007, Cheng 2008, Hao 2010]; acdS (Q5PWZ8) [Nascimento 2014, Subramanian 2015, Kong 2015]
Natural substrates and products in Pseudomonas putida UW4: the enzyme improves the growth of canola plants after infection with Pseudomonas putida strain UW4 conferring salt tolerance to the plants, overview [Cheng 2007]; 1-aminocyclopropane-1-carboxylate + H2O -> alpha-ketobutyrate + NH3 (ACC is the immediate precursor of the plant hormone ethylene, an important mediator of plant growth and development) [Cheng 2008]; leucine-responsive regulatory protein is a potential regulator of ACC deaminase transcription [Cheng 2008]; 1-aminocyclopropane-1-carboxylate + H2O -> alpha-ketobutyrate + NH3 (activity of the mutants, immediate precursor of ethylene in plants) [Todorovic 2008]; D-cysteine + H2O -> sulfide + NH3 + pyruvate [Todorovic 2008]; Site-directed mutagenesis shows that altering two amino acid residues at the same positions within the predicted active site serves to change the enzyme from D-cysteine desulfhydrase to deaminase from Pseudomonas putida UW4 the enzyme is converted into D-cysteine desulfhydrase. [Todorovic 2008]; 1-aminocyclopropane-1-carboxylate + H2O -> 2-oxobutanoate + NH3 [Nascimento 2014, Kong 2015]
Substrates and products in Pseudomonas putida UW4: 1-aminocyclopropane-1-carboxylate + H2O -> 2-oxobutanoate + NH3 [Hontzeas 2004, Hao 2010]; D-cystine + H2O -> ? [Nascimento 2014]

Protein in Arabidopsis thaliana: studied in [McDonnell 2009, Nascimento 2014]
Natural substrates and products in Arabidopsis thaliana: 1-aminocyclopropane-1-carboxylate + H2O -> 2-oxobutanoate + NH3 [Nascimento 2014]
Substrates and products in Arabidopsis thaliana: 1-aminocyclopropane-1-carboxylate + H2O => 2-oxobutanoate + NH3 [McDonnell 2009]; D-cystine + H2O -> ? [Nascimento 2014]
Cofactors in Arabidopsis thaliana: pyridoxal 5'-phosphate [McDonnell 2009]
KM in Arabidopsis thaliana: 0.25 mM for D-Cystine (pH and temperature not specified in the publication) [Nascimento 2014]
Source tissue in Arabidopsis thaliana: leaf [McDonnell 2009]
Cloning in Arabidopsis thaliana: expressed in Escherichia coli strain DH5alphaPRO [McDonnell 2009]
Names used in Arabidopsis thaliana: ACC deaminase [McDonnell 2009, Nascimento 2014]; ACD [McDonnell 2009]; AcdS [Nascimento 2014]

Protein in Populus tremula: studied in [McDonnell 2009]
Substrates and products in Populus tremula: 1-aminocyclopropane-1-carboxylate + H2O => 2-oxobutanoate + NH3 [McDonnell 2009]
Cofactors in Populus tremula: pyridoxal 5'-phosphate [McDonnell 2009]
Inhibitors (-) in Populus tremula: L-serine (5 mM L-serine results in at least a 50% decrease of measurable ACD activity) [McDonnell 2009]
Source tissue in Populus tremula: cambium [McDonnell 2009]; no activity is detected in the developing xylem [McDonnell 2009]; phloem [McDonnell 2009]; stem [McDonnell 2009]; stem cortex [McDonnell 2009]
Names used in Populus tremula: ACC deaminase [McDonnell 2009]; ACD [McDonnell 2009]

Protein in Pokkaliibacter plantistimulans: sp. nov., isolated as 1-aminocyclopropane-1-carboxylate (ACC) deaminase expressing rhizobacterium from crops cultivated in saline affected coastal agro-ecosystems of Kerala, India [Krishnan 2018]
Natural substrates and products in Pokkaliibacter plantistimulans: 1-aminocyclopropane-1-carboxylate + H2O -> 2-oxobutanoate + NH3 [Krishnan 2018]
Function in Pokkaliibacter plantistimulans: evolution (phylogenetic, chemotaxonomic, phenotypic and genomic characterisation indicates that the detected strains belong to a distinct genus and species of the order Oceanospirillales for which the names Pokkaliibacter gen.nov., and Pokkaliibacter plantistimulans sp. nov., are proposed with L1E11 / DSM 28732 / MCC 2992 as the type strain. The isolate is found in association with plants grown in brackish environments and possesses plant growth promotion traits such asACC deaminase, siderophore production and phosphate solubilisation. The type species of the genus is Pokkaliibacter plantistimulans) [Krishnan 2018]; physiological function (the phytostimulatory effects of the detetcted strain are checked on inoculated pokkali rice variety (Oryzsa sativa VTL-6)) [Krishnan 2018]; physiological function (the phytostimulatory effects of the detetcted strain are checked on inoculated pokkali rice variety (Oryzsa sativa VTL-6). Initial treatment of VTL-6seeds with strain L1E11 does not have any negative effect on the seed germination. Increased root length and fresh weight in L1E11-treated seeds is observed as compared to non-treated pokkali seeds after 14 days of incubation. Strain L1E11 is able to promote rice growth. L1E11-treated rice plants are able to resist 200 mM NaCl stress better as compared to the uninoculated control plants. L1E11 can mediate growth and protect its host plant from saline stress by modulating the stress ethylene levels as like other ACCd producing plant beneficial rhizobacteria functions) [Krishnan 2018]
pH optimum in Pokkaliibacter plantistimulans: 8.5 (assay at) [Krishnan 2018]
Temperature optimum in Pokkaliibacter plantistimulans: 30 °C (assay at) [Krishnan 2018]
Cloning in Pokkaliibacter plantistimulans: gene acdS, DNA and amino acid sequence determination and analysis, genotyping, phylogenetic analysis and tree [Krishnan 2018]
Names used in Pokkaliibacter plantistimulans: ACC deaminase [Krishnan 2018]; ACCD [Krishnan 2018]; AcdS [Krishnan 2018]

Protein in Pseudomonas aeruginosa: strain N39 [Zahir 2009]; studied in [Gontia-Mishra 2017]
Natural substrates and products in Pseudomonas aeruginosa: 1-aminocyclopropane-1-carboxylate + H2O -> 2-oxobutanoate + NH3 [Zahir 2009, Gontia-Mishra 2017]
Cofactors in Pseudomonas aeruginosa: pyridoxal 5'-phosphate [Zahir 2009]
Function in Pseudomonas aeruginosa: physiological function (inoculation of wheat seedlings with rhizobacteria containing ACC-deaminase increases the plant height significantly under salt-stressed conditions, significantly affects the 100-grain weight of wheat at high and low salinity levels, increases the grain yield, and significantly improves the K+/Na+ at all salinity levels compared to control) [Zahir 2009]; evolution (ACC deaminase producing plant growth promoting rhizobacteria (PGPR) are isolated from the rhizosphere of Triticum aestivum var. Lok-1 and identified using 16S rRNA gene sequence analysis. Isolates are evaluated for various direct and indirect plant growth promoting (PGP) traits. 38 ACC deaminase producing PGPR are isolated which belonged to 12 distinct genera and falling into four phyla gamma-proteobacteria, beta-proteobacteria, Flavobacteria and Firmicutes. Klebsiella sp. is the most abundant genera and followed by Enterobacter sp.) [Gontia-Mishra 2017]; metabolism (all the PGPR isolates register phosphate and zinc solubilization accompanied by drop in pH of the medium) [Gontia-Mishra 2017]
Cloning in Pseudomonas aeruginosa: gene acdS, DNA and amino acid sequence determination and analysis, genotyping [Gontia-Mishra 2017]
Names used in Pseudomonas aeruginosa: 1-aminocyclopropane-1-carboxylic acid-deaminase [Zahir 2009]; ACC deaminase [Zahir 2009, Gontia-Mishra 2017]

Protein in Serratia proteamaculans: strain M35 [Zahir 2009]; strain J119 [Shahzad 2010]
Natural substrates and products in Serratia proteamaculans: 1-aminocyclopropane-1-carboxylate + H2O -> 2-oxobutanoate + NH3 [Zahir 2009]
Substrates and products in Serratia proteamaculans: 1-aminocyclopropane-1-carboxylate + H2O -> 2-oxobutanoate + NH3 [Shahzad 2010]
Cofactors in Serratia proteamaculans: pyridoxal 5'-phosphate [Zahir 2009]
Function in Serratia proteamaculans: physiological function (inoculation of wheat seedlings with rhizobacteria containing ACC-deaminase increases the plant height significantly under salt-stressed conditions, significantly affects the 100-grain weight of wheat at high and low salinity levels, increases the grain yield, and significantly improves the K+/Na+ at all salinity levels compared to control) [Zahir 2009]; physiological function (inoculation of Mesorhizobium ciceri with the bacterial isolate exhibiting ACC-deaminase activity results in an increase in root weight, shoot weight, number of pods and grain yield) [Shahzad 2010]
Names used in Serratia proteamaculans: 1-aminocyclopropane-1-carboxylic acid-deaminase [Zahir 2009]; ACC deaminase [Zahir 2009]; ACC-deaminase [Shahzad 2010]

Protein in Pseudomonas stutzeri: PST_1815 (A4VKI8) [Han 2015]
Metals and ions in Pseudomonas stutzeri: compared with the wild-type A1501, the acdS mutant A1815 is more sensitive to the environmental stresses of salt and heavy metal shock, overview [Han 2015]
Function in Pseudomonas stutzeri: malfunction (compared with the wild-type A1501, the acdS mutant A1815 is more sensitive to the environmental stresses of salt and heavy metal shock. The survival rate of A1815 is lowered by 1-2 orders of magnitude compared with the wild-type when exposed to 1.0 M NaCl treatment for 3 h and by 2-3 orders of magnitude when exposed to 13.2 mM NiCl2 for 3 h) [Han 2015]; metabolism (impact of gene acdS on the sensitivity and nitrogenase activity under environmental stresses) [Han 2015]; physiological function (plant growth-promoting effects of Pseudomonas stutzeri wild-type strain A1501 and of A1815 mutant strain on rice plants, overview. Importance of the acdS gene for the plant growth-promoting effect) [Han 2015]
Variants in Pseudomonas stutzeri: compared with the wild-type A1501, the acdS mutant A1815 is more sensitive to the environmental stresses of salt and heavy metal shock. The survival rate of A1815 is lowered by 1-2 orders of magnitude compared with the wild-type when exposed to 1.0 M NaCl treatment for 3 h and by 2-3 orders of magnitude when exposed to 13.2 mM NiCl2 for 3 h [Han 2015]
Cloning in Pseudomonas stutzeri: gene PST_1815 or acdS, DNA and amino acid sequence determination and analysis, sequence comparisons, quntitative RT-PCR expression analysis, transcriptional organization of the three consecutive genes, PST1814-16, in the genome of Pseudomonas stutzeri strain A1501, overview [Han 2015]
Names used in Pseudomonas stutzeri: ACC deaminase [Han 2015]; AcdS [Han 2015]; PST_1815 [Han 2015]

Protein in Francisella tularensis subsp. holarctica: A0A0B6CW37 [Singh 2015]
Natural substrates and products in Francisella tularensis subsp. holarctica: 1-aminocyclopropane-1-carboxylate + H2O -> 2-oxobutanoate + NH3 [Singh 2015]
Function in Francisella tularensis subsp. holarctica: evolution (comparative analysis of 1-aminocyclopropane-1-carboxylate (ACC) deaminase in selected plant growth promoting rhizobacteria (PGPR). The sequence and phylogenetic analysis of ACCD producing PGPR species represents the common conserved domain belonging to the tryptophan synthase beta subunit-like PLP-dependent enzymes superfamily and closely related to each other. The predicted homology models of ACCD of PGPR have similar protein structure with similar folds often share similar function. This analysis represents the evolutionary conservation and same biochemical function of ACCD producing plant growth-promoting rhizobacteria) [Singh 2015]; predicted secondary structure and structure homology modelling using the structure of Salmonella enterica subsp. enterica serovar Typhimurium (PDB ID 4d92) as template [Singh 2015]; physiological function (1-aminocyclopropane-1-carboxylate (ACC) deaminase promotes plant growth by sequestering and cleaving the ethylene precursor ACC to 2-oxobutyrate and ammonium. Many plant growth promoting rhizobacteria producing 1-aminocyclopropane-1-carboxylate (ACC) deaminase as a source of nitrogen has an eminent role in plant nutrition) [Singh 2015]
Cloning in Francisella tularensis subsp. holarctica: gene acdS, sequence comparisons and phylogenetic analysis [Singh 2015]
Names used in Francisella tularensis subsp. holarctica: ACC deaminase [Singh 2015]; ACCD [Singh 2015]; AcdS [Singh 2015]; DA46_1949 [Singh 2015]

Protein in Escherichia coli: studied in [Liu 2015]
Natural substrates and products in Escherichia coli: 5-nitroanthranilate + H2O -> 5-nitrosalicylate + NH3 [Liu 2015]
Substrates and products in Escherichia coli: 1H NMR spectroscopy for determination of reaction products and metabolites [Liu 2015]
Inhibitors (-) in Escherichia coli: 1-amino-2,2-difluorocyclopropane-1-carboxylic acid (rac-DFACC, chemical synthesis, overview. Mechanism of decomposition and inhibition of 1-aminocyclopropane-1-carboxylic acid deaminase, and Michaelis-Menten kinetics. DFACC is unstable under near-physiological conditions where it primarily decomposes via specific-base catalysis to 3-fluoro-2-oxobut-3-enoic acid. Different decomposotion mechanisms are described. Upon incubation with ACC deaminase, DFACC is a slow-dissociating inhibitor of ACC deaminase with submicromolar affinity) [Liu 2015]
Ki in Escherichia coli: inhibition kinetics, overview [Liu 2015]
pH optimum in Escherichia coli: 7 (assay at) [Liu 2015]
Cloning in Escherichia coli: gene acdS, recombinant expression of His6-tagged ACCD in Escherichia coli strain BL21(DE3) [Liu 2015]
Purification in Escherichia coli: recombinant His6-tagged ACCD from Escherichia coli strain BL21(DE3) by nickel affinity chromatography [Liu 2015]
Names used in Escherichia coli: ACC deaminase [Liu 2015]; ACCD [Liu 2015]

Protein in Pseudomonas brassicacearum: inoculation of Pisum sativum [Safronova 2006]; several strains, e.g. the phytopathogenic strain 520-1 or strain Am3, i.e. T8-1 [Belimov 2007]
Natural substrates and products in Pseudomonas brassicacearum: 1-aminocyclopropane-1-carboxylate + H2O -> 2-oxobutyrate + NH3 (ACC deaminase activity is an important trait of plant growth-promoting rhizobacteria, PGPR, that stimulates root growth in infected plants, e.g. in soil-grown tomato Lycopersicon esculentum cv. Ailsa Craig. All the Pseudomonas brassicacearum strains studied cause pith necrosis when stems or fruits are inoculated with a bacterial suspension, as does the causal organism of this disease Pseudomonas corrugata strain 176, but the non-pathogenic strain Pseudomonas sp. Dp2 does not) [Belimov 2007]
Substrates and products in Pseudomonas brassicacearum: 1-aminocyclopropane-1-carboxylate + H2O -> 2-oxobutyrate + NH3 [Belimov 2007]
Specific activity in Pseudomonas brassicacearum: enzyme activity in different strain of Pseudomonas brassicacearum, highest activity in strain 520-1, and root elongation assay, overview [Belimov 2007]; 0.00017 µmol/min/mg (activity in strain 520-1) [Belimov 2007]
Cloning in Pseudomonas brassicacearum: cloning and genotype of Pseudomonas brassicacearum strains, overview [Belimov 2007]
Application in Pseudomonas brassicacearum: agriculture (inoculation of Pisum sativum with bacteria expressing enzyme increases shoot biomass in non-polluted soil and root and shoot biomass in non-polluted and Cd-supplemented soils, depending on genotype of host plant) [Safronova 2006]
Names used in Pseudomonas brassicacearum: ACC deaminase [Belimov 2007]

Protein in Trichoderma asperellum: D3U2Q8 [Viterbo 2010, Pramanik 2022]
Substrates and products in Trichoderma asperellum: 1-aminocyclopropane-1-carboxylate + H2O -> 2-oxobutanoate + NH3 [Viterbo 2010]
Function in Trichoderma asperellum: malfunction (RNAi silencing of the ACCD gene in Trichoderma asperellum shows decreased ability of the mutants to promote root elongation of Brassica napus seedlings) [Viterbo 2010]; physiological function (ACCD is involved in the induction of plant growth promotion by Trichoderma asperellum) [Viterbo 2010]
Molecular weight in Trichoderma asperellum: 37060 Da [Pramanik 2022]
pI in Trichoderma asperellum: 5.77 [Pramanik 2022]
Cloning in Trichoderma asperellum: expressed in Escherichia coli JM109 cells [Viterbo 2010]
Names used in Trichoderma asperellum: ACC deaminase [Viterbo 2010]; ACCD [Viterbo 2010, Pramanik 2022]

Protein in Phyllobacterium brassicacearum: A4GXB0 [Singh 2015]
Natural substrates and products in Phyllobacterium brassicacearum: 1-aminocyclopropane-1-carboxylate + H2O -> 2-oxobutanoate + NH3 [Singh 2015]
Function in Phyllobacterium brassicacearum: evolution (comparative analysis of 1-aminocyclopropane-1-carboxylate (ACC) deaminase in selected plant growth promoting rhizobacteria (PGPR). The sequence and phylogenetic analysis of ACCD producing PGPR species represents the common conserved domain belonging to the tryptophan synthase beta subunit-like PLP-dependent enzymes superfamily and closely related to each other. The predicted homology models of ACCD of PGPR have similar protein structure with similar folds often share similar function. This analysis represents the evolutionary conservation and same biochemical function of ACCD producing plant growth-promoting rhizobacteria) [Singh 2015]; predicted secondary structure and structure homology modelling using the structure of Pseudomonas sp. ACP (PDB ID 1tzm) as template [Singh 2015]; physiological function (1-aminocyclopropane-1-carboxylate (ACC) deaminase promotes plant growth by sequestering and cleaving the ethylene precursor ACC to 2-oxobutyrate and ammonium. Many plant growth promoting rhizobacteria producing 1-aminocyclopropane-1-carboxylate (ACC) deaminase as a source of nitrogen has an eminent role in plant nutrition) [Singh 2015]
Cloning in Phyllobacterium brassicacearum: gene acdS, sequence comparisons and phylogenetic analysis [Singh 2015]
Names used in Phyllobacterium brassicacearum: ACC deaminase [Singh 2015]; ACCD [Singh 2015]; AcdS [Singh 2015]

Protein in Sinorhizobium sp. BL3: acdS (A8VU64) [Tittabutr 2015]
Function in Sinorhizobium sp. BL3: malfunction (Sinorhizobium sp. BL3-enhancing ACC deaminase activity (BL3+) and defective mutant (BL3-) strains are constructed, modulation competitiveness is weaker in BL3- than in the wild-type, but is stronger in BL3+. The inoculation of BL3- into mung bean results in less plant growth, a lower nodule dry weight, and smaller nodule number than those in the wild-type, whereas the inoculation of BL3+ has no marked effects) [Tittabutr 2015]; physiological function (Sinorhizobium sp. BL3 forms symbiotic interactions with mung bean (Vigna radiata cv. SUT1) and contains lrpL-acdS genes, which encode the 1-aminocyclopropane-1-carboxylate (ACC) deaminase enzyme that cleaves ACC, a precursor of plant ethylene synthesis. Detection of ACC deaminase expression by RT-PCR of acdS, and ACC deaminase activity from nodules of mung bean (Vigna radiata cv. SUT1) on the 3rd, 5th, and 7th week after the inoculation with BL3, BL3+, and BL3-. Requirement of ACC deaminase activity in Sinorhizobium sp. BL3 for nodulation competitiveness in mung bean. ACC deaminase activities direct the changing of biochemical molecules) [Tittabutr 2015]
Variants in Sinorhizobium sp. BL3: acdS gene deletion mutagenesis, Sinorhizobium sp. BL3-enhancing ACC deaminase activity (BL3+) and defective mutant (BL3-) strains are constructed in order to investigate the effects of this enzyme on symbiosis and nodule senescence. Modulation competitiveness is weaker in BL3- than in the wild-type, but is stronger in BL3+. The inoculation of BL3- into mung bean results in less plant growth, a lower nodule dry weight, and smaller nodule number than those in the wild-type, whereas the inoculation of BL3+ has no marked effects [Tittabutr 2015]
Temperature optimum in Sinorhizobium sp. BL3: 28 °C (assay at) [Tittabutr 2015]
Cloning in Sinorhizobium sp. BL3: gene acdS, RT-PCR enzyme expression analysis [Tittabutr 2015]
Names used in Sinorhizobium sp. BL3: ACC deaminase [Tittabutr 2015]; ACCD [Tittabutr 2015]; AcdS [Tittabutr 2015]

Protein in Solanum lycopersicum: tomato, isoenzyme LeACS2 [Tarun 1998]; studied in [Plett. J.M.; McDonnell 2009]
Natural substrates and products in Solanum lycopersicum: 1-aminocyclopropane-1-carboxylate + H2O -> 2-oxobutanoate + NH3 [Plett. J.M.; McDonnell 2009]
Substrates and products in Solanum lycopersicum: 1-aminocyclopropane-1-carboxylate + H2O -> 2-oxobutanoate + NH3 [Tarun 1998]
Expression in Solanum lycopersicum: up-regulated (during the immature green stage in tomato development ACC deaminase activity is low. This activity increases significantly during the late breaker stage, just prior to the orange/red stage of development, and then decreases during later stages of tomato ripening) [Plett. J.M.; McDonnell 2009]
Source tissue in Solanum lycopersicum: fruit (fruits exhibit ACC deaminase activity during ripening) [Plett. J.M.; McDonnell 2009]
Variants in Solanum lycopersicum: random mutagenesis generating a library of mutants for the the elucidation of structure-function relationships [Tarun 1998]
Names used in Solanum lycopersicum: ACC deaminase [Plett. J.M.; McDonnell 2009]

Protein in Streptomyces sp. GMKU 336: studied in [Jaemsaeng 2018]
Function in Streptomyces sp. GMKU 336: physiological function (1-aminocyclopropane-1-carboxylate deaminase (ACCD)-producing endophytic Streptomyces sp. GMKU 336 and its ACCD-deficient mutant are inoculated into Thai jasmine rice Khao Dok Mali 105 cultivar (Oryza sativa cv. KDML105) under salt stress (150 mM NaCl) conditions. The results clearly indicate that Streptomyces sp. GMKU 336 significantly increases plant growth, chlorophyll, proline, K+, Ca+, and water contents, but decreases ethylene, reactive oxygen species (ROS), Na+, and Na+/K+ ratio when compared to plants not inoculated and those inoculated with the ACCD-deficient mutant. Genes involved in the ethylene pathway, ACO1 and EREBP1, are significantly downregulated, while acdS encoding ACCD in Streptomyces sp. GMKU 336 is upregulated in vivo. Effects of ACCD-producing Streptomyces sp. GMKU 336 on the rice plants, detailed overview) [Jaemsaeng 2018]
Expression in Streptomyces sp. GMKU 336: up-regulated (due to infection of Thai jasmine rice Khao Dok Mali 105 cultivar (Oryza sativa cv. KDML105) under salt stress (150 mM NaCl) conditions by wild-type Streptomyces sp. GMKU 336, genes involved in the ethylene pathway, ACO1 and EREBP1, are significantly downregulated, while acdS encoding ACCD in Streptomyces sp. GMKU 336 is upregulated in vivo) [Jaemsaeng 2018]
Variants in Streptomyces sp. GMKU 336: generation of a Streptomyces sp. GMKU 336 ACCD-deficient gene disruption mutant, the mutant strain is catalytically inactive [Jaemsaeng 2018]
Cloning in Streptomyces sp. GMKU 336: gene acdS, semi-quantitative RT-PCR expression analysis [Jaemsaeng 2018]
Names used in Streptomyces sp. GMKU 336: ACC deaminase [Jaemsaeng 2018]; ACCD [Jaemsaeng 2018]; AcdS [Jaemsaeng 2018]

References:
[Tarun 1998] Tarun, A.S.; Lee, J.S.; Theologis, A. Random mutagenesis of 1-aminocyclopropane-1-carboxylate synthase: a key enzyme in ethylene biosynthesis (1998), Proc. Natl. Acad. Sci. USA, 95, 9796-9801.
[Penrose 1997] Penrose, D.M.; Glick, B.R. Enzymes that regulate ethylene levels - 1-aminocyclopropane-1-carboxylic acid (ACC) deaminase, ACC synthase and ACC oxidase (1997), Indian J. Exp. Biol., 35, 1-17.
[Reed 1995] Reed, A.J.; Magin, K.M.; Anderson, J.S.; Austin, G.D.; Rangwala, T.; Linde, D.C.; Love, J.N.; Rogers, S.G.; Fuchs, R.L. Delayed ripening tomato plants expressing the enzyme 1-aminocyclopropane-1-carboxylic acid deaminase. 1. Molecular characterization, enzyme expression, and fruit ripening traits (1995), J. Agric. Food Chem., 43, 1954-1962.
[Finn 1996] Finn, R.F.; Leimgruber, R.M.; Boyle, D.M.; Jennings, M.G.; Kimack, N.M.; Smith, C.E.; Bishop, B.F.; Frazier, R.B.; Magin, K.M.; Fuchs, R.L.; Reed, A.J. Purification and biochemical comparison of 1-aminocyclopropane-1-carboxylic acid deaminase proteins expressed in delayed ripening tomato and Escherichia coli: studies for a food safety assessment (1996), J. Agric. Food Chem., 44, 381-387.
[Hontzeas 2004] Hontzeas, N.; Zoidakis, J.; Glick, B.R.; Abu-Omar, M.M. Expression and characterization of 1-aminocyclopropane-1-carboxylate deaminase from the rhizobacterium Pseudomonas putida UW4: a key enzyme in bacterial plant growth promotion (2004), Biochim. Biophys. Acta, 1703, 11-19.
[Safronova 2006] Safronova, V.I.; Stepanok, V.V.; Engqvist, G.L.; Alekseyev, Y.V.; Belimov, A.A. Root-associated bacteria containing 1-aminocyclopropane-1-carboxylate deaminase improve growth and nutrient uptake by pea genotypes cultivated in cadmium supplemented soil (2006), Biol. Fertil. Soils, 42, 267-272.
[Cheng 2007] Cheng, Z.; Park, E.; Glick, B.R. 1-Aminocyclopropane-1-carboxylate deaminase from Pseudomonas putida UW4 facilitates the growth of canola in the presence of salt. (2007), Can. J. Microbiol., 53, 912-918.
[Belimov 2007] Belimov, A.A.; Dodd, I.C.; Safronova, V.I.; Hontzeas, N.; Davies, W.J. Pseudomonas brassicacearum strain Am3 containing 1-aminocyclopropane-1-carboxylate deaminase can show both pathogenic and growth-promoting properties in its interaction with tomato (2007), J. Exp. Bot., 58, 1485-1495.
[Cheng 2008] Cheng, Z.; Duncker, B.P.; McConkey, B.J.; Glick, B.R. Transcriptional regulation of ACC deaminase gene expression in Pseudomonas putida UW4 (2008), Can. J. Microbiol., 54, 128-136.
[Todorovic 2008] Todorovic, B.; Glick, B.R. The interconversion of ACC deaminase and D-cysteine desulfhydrase by diected mutagenesis (2008), Planta, 229, 193-205.
[Zahir 2009] Zahir, Z.A.; Ghani, U.; Naveed, M.; Nadeem, S.M.; Asghar, H.N. Comparative effectiveness of Pseudomonas and Serratia sp. containing ACC-deaminase for improving growth and yield of wheat (Triticum aestivum L.) under salt-stressed conditions (2009), Arch. Microbiol., 191, 415-424.
[Shahzad 2010] Shahzad, S.; Khalid, A.; Arshad, M.; Tahir, J.; Mahmood, T. Improving nodulation, growth and yield of Cicer arietinum L. through bacterial ACC-deaminase induced changes in root architecture (2010), Eur. J. Soil Biol., 46, 342-347.
[Viterbo 2010] Viterbo, A.; Landau, U.; Kim, S.; Chernin, L.; Chet, I. Characterization of ACC deaminase from the biocontrol and plant growth-promoting agent Trichoderma asperellum T203 (2010), FEMS Microbiol. Lett., 305, 42-48.
[Hao 2010] Hao, Y.; Charles, T.C.; Glick, B.R. ACC deaminase increases the Agrobacterium tumefaciens-mediated transformation frequency of commercial canola cultivars (2010), FEMS Microbiol. Lett., 307, 185-190.
[McDonnell 2009] McDonnell, L.; Plett, J.M.; Andersson-Gunneras, S.; Kozela, C.; Dugardeyn, J.; Van Der Straeten, D.; Glick, B.R.; Sundberg, B.; Regan, S. Ethylene levels are regulated by a plant encoded 1-aminocyclopropane-1-carboxylic acid deaminase (2009), Physiol. Plant., 136, 94-109.
[Plett. J.M.; McDonnell 2009] Plett. J.M.; McDonnell, L.; Regan, S. Plant encoded 1-aminocyclopropane-1-carboxylic acid deaminase activity implicated in different aspects of plant development (2009), Plant Signal. Behav., 4, 1186-1189.
[Hao 2011] Hao, Y.; Charles, T.C.; Glick, B.R. ACC deaminase activity in avirulent Agrobacterium tumefaciens D3 (2011), Can. J. Microbiol., 57, 278-286.
[Nascimento 2014] Nascimento, F.; Rossi, M.; Soares, C.; McConkey, B.; Glick, B. New insights into 1-aminocyclopropane-1-carboxylate (ACC) deaminase phylogeny, evolution and ecological significance (2014), PLoS ONE, 9, e99168.
[Han 2015] Han, Y.; Wang, R.; Yang, Z.; Zhan, Y.; Ma, Y.; Ping, S.; Zhang, L.; Lin, M.; Yan, Y. 1-Aminocyclopropane-1-carboxylate deaminase from Pseudomonas stutzeri A1501 facilitates the growth of rice in the presence of salt or Hheavy metals (2015), J. Microbiol. Biotechnol., 25, 1119-1128 .
[Singh 2015] Singh, S.; Yadav, S.; Mishra, P.; Maurya, R.; Rana, V.; Yadav, A.; Singh, A.; Ram, G.; Ramteke, P. Comparative analysis of 1-aminocyclopropane-1-carboxylate (ACC) deaminase in selected plant growth promoting rhizobacteria (PGPR) (2015), J. Pure Appl. Microbiol., 9, 1587-1596 .
[Tittabutr 2015] Tittabutr, P.; Sripakdi, S.; Boonkerd, N.; Tanthanuch, W.; Minamisawa, K.; Teaumroong, N. Possible role of 1-aminocyclopropane-1-carboxylate (ACC) deaminase activity of Sinorhizobium sp. BL3 on symbiosis with mung bean and determinate nodule senescence (2015), Microbes Environ., 30, 310-320 .
[Liu 2015] Liu, C.H.; Wang, S.A.; Ruszczycky, M.W.; Chen, H.; Li, K.; Murakami, K.; Liu, H.W. Studies of 1-amino-2,2-difluorocyclopropane-1-carboxylic acid mechanism of decomposition and inhibition of 1-aminocyclopropane-1-carboxylic acid deaminase (2015), Org. Lett., 17, 3342-3345 .
[Subramanian 2015] Subramanian, P.; Krishnamoorthy, R.; Chanratana, M.; Kim, K.; Sa, T. Expression of an exogenous 1-aminocyclopropane-1-carboxylate deaminase gene in psychrotolerant bacteria modulates ethylene metabolism and cold induced genes in tomato under chilling stress (2015), Plant Physiol. Biochem., 89, 18-23 .
[Kong 2015] Kong, Z.; Glick, B.; Duan, J.; Ding, S.; Tian, J.; McConkey, B.; Wei, G. Effects of 1-aminocyclopropane-1-carboxylate (ACC) deaminase-overproducing Sinorhizobium meliloti on plant growth and copper tolerance of Medicago lupulina (2015), Plant Soil, 391, 383-398 .
[Gontia-Mishra 2017] Gontia-Mishra, I.; Sapre, S.; Kachare, S.; Tiwari, S. Molecular diversity of 1-aminocyclopropane-1-carboxylate (ACC) deaminase producing PGPR from wheat (Triticum aestivum L.) rhizosphere (2017), Plant Soil, 414, 213-227 .
[Jaemsaeng 2018] Jaemsaeng, R.; Jantasuriyarat, C.; Thamchaipenet, A. Molecular interaction of 1-aminocyclopropane-1-carboxylate deaminase (ACCD)-producing endophytic Streptomyces sp. GMKU 336 towards salt-stress resistance of Oryza sativa L. cv. KDML105 (2018), Sci. Rep., 8, 1950 .
[Krishnan 2018] Krishnan, R.; Lang, E.; Midha, S.; Patil, P.B.; Rameshkumar, N. Isolation and characterization of a novel 1-aminocyclopropane-1-carboxylate (ACC) deaminase producing plant growth promoting marine Gammaproteobacteria from crops grown in brackish environments. Proposal for Pokkaliibacter plantistimulans gen. nov., sp. n (2018), Syst. Appl. Microbiol., 41, 570-580 .
[Pramanik 2022] Pramanik, K.; Mandal, N.C. Structural heterogeneity assessment among the isoforms of fungal 1-aminocyclopropane-1-carboxylic acid (ACC) deaminase a comparative in silico perspective (2022), J. Genet. Eng. Biotechnol., 20, 18.